A drug

Properties:
Formula: C28H30N4O5
Exact mass: 502.2216
Mol weight: 502.56

Efficacy:
Acetyl-CoA carboxylase inhibitor

Targets:
ACACA
ACACB

Pathways of the targets:
Fatty acid biosynthesis (hsa00061)
Fatty acid metabolism (hsa01212)
Insulin signaling pathway (hsa04910)
Glucagon signaling pathway (hsa04922)

The drug described above: Clesacostat (USAN)
KEGG drug D11902

Classification:
Target-based classification of drugs > Enzymes > Ligases (EC6) > Acetyl-CoA carboxylase > ACACA
Target-based classification of drugs > Enzymes > Ligases (EC6) > Acetyl-CoA carboxylase > ACACB

Comment:
Treatment of nonalcoholic steatohepatitis (NASH)
Chemical structure group: DG03124

Cross-references:
CAS: 1370448-25-1
PubChem: 497620315
